Organism: Campylobacter jejuni (strain RM1221)

Member: Phosphate acyltransferase, gene plsX (CJE0374), UniProt Q5HWE2, EC 2.3.1.274
  a fatty acyl-[ACP] + phosphate = an acyl phosphate + holo-[ACP] [RHEA:42292]
  Location: Cytoplasm
  Evidence for the pathway: by sequence model
Member: Glycerol-3-phosphate acyltransferase, gene plsY (CJE0406), UniProt Q5HWB0, EC 2.3.1.275
  an acyl phosphate + sn-glycerol 3-phosphate = a 1-acyl-sn-glycero-3-phosphate + phosphate [RHEA:34075]
  Location: Cell inner membrane; Multi-pass membrane protein
  Evidence for the pathway: by sequence model

Pathway: phospholipid metabolism (lipid metabolism) in Campylobacter jejuni (strain RM1221).
